MNXR181483: alcohol dehydrogenase [NAD(P)+]

Reaction: NADH (MNXM10) + Eicosanal (MNXM51868) = Palustradienol (MNXM7621) + NAD(+) (MNXM8)
Not balanced or not checked.
EC numbers: 1.1.1.71 (alcohol dehydrogenase [NAD(P)(+)])

The same reaction in each source database:
- ModelSEED rxn36156 (alcohol dehydrogenase [NAD(P)+]; ALCOHOL-DEHYDROGENASE-NADP+-RXN.c.metaexp.CPD-7882_CPD-8714_NAD_NADH; alcohol dehydrogenase [NAD(P)]; alcohol:NAD(P)+ oxidoreductase; aldehyde reductase (NADPH/NADH); retinal reductase): NAD + 9 H+ + Palustradienol = NADH + eicosanal
